Automatic matches of the figure's words to Homo sapiens gene names (unchecked): IL7R, JAK1, JAK3, METTL3, IL7

Caption: a, Mettl3 KO Naïve T cell molecular Mechanism: Loss of m6A lead to slower Socs mRNA degradation and increased SOCS protein levels, which blocked the IL7 pathway. b, Revised T cell differentiation model: m6A targets Socs1, Socs3 and Cish for inducible and rapid mRNA degradation upon IL-7 stimulation, allowing IL-7-JAKs signaling to activate the downstream target STAT5, to initiate the re-programming of the naïve T cells for differentiation and proliferation.
Paper: m6A mRNA methylation controls T cell homeostasis by targeting IL-7/STAT5/SOCS pathway. Hua-Bing Li, et al. Nature. 2017 Aug 17;548(7667):338-342. PMC5729908, F9
Pathway figure: m6A mRNA methylation controls T cell homeostasis by targeting IL-7/STAT5/SOCS pathway
